2-propyl-4-pentenoic acid
Homo sapiens, Comparative Toxicogenomics Database, MeSH C045022

Interactions in context:
- CYP2A6 protein results in increased chemical synthesis of 2-propyl-4-pentenoic acid (PMID 16945988)
- CYP2B6 protein results in increased chemical synthesis of 2-propyl-4-pentenoic acid (PMID 16945988)
- CYP2C9 protein results in increased chemical synthesis of 2-propyl-4-pentenoic acid (PMID 16945988)

Effects on cell and tissue processes:
- 2-propyl-4-pentenoic acid affects triglyceride metabolic process, in Hepatocytes, Cell Line, Transformed (PMID 34778935)
- [2-propyl-4-pentenoic acid affects triglyceride metabolic process] which affects the abundance of Triglycerides, in Hepatocytes, Cell Line, Transformed (PMID 34778935)
